Pyridoxine 5'-phosphate biosynthesis in Albidiferax ferrireducens (strain ATCC BAA-621 / DSM 15236 / T118) (Rhodoferax ferrireducens)

Class: Cofactor biosynthesis

Sub-pathway: pyridoxine 5'-phosphate from D-erythrose 4-phosphate
Step 3 of 5: Phosphoserine aminotransferase, gene serC (Rfer_1570), UniProt Q21Y51, EC 2.6.1.52
  O-phospho-L-serine + 2-oxoglutarate = 3-phosphooxypyruvate + L-glutamate [RHEA:14329]
  4-(phosphooxy)-L-threonine + 2-oxoglutarate = (R)-3-hydroxy-2-oxo-4-phosphooxybutanoate + L-glutamate [RHEA:16573]
  Cofactors: pyridoxal 5'-phosphate
  Location: Cytoplasm
  Function: Catalyzes the reversible conversion of 3-phosphohydroxypyruvate to phosphoserine and of 3-hydroxy-2-oxo-4-phosphonooxybutanoate to phosphohydroxythreonine.
  Evidence for the pathway: by sequence model
Step 5 of 5: Pyridoxine 5'-phosphate synthase, gene pdxJ (Rfer_1752), UniProt Q21XM2, EC 2.6.99.2
  3-amino-2-oxopropyl phosphate + 1-deoxy-D-xylulose 5-phosphate = pyridoxine 5'-phosphate + phosphate + 2 H2O + H(+) [RHEA:15265]
  Location: Cytoplasm
  Evidence for the pathway: by sequence model
